protein Smaug
KEGG ortholog K27396
Symbol: SMG

Functional classification
* KEGG Orthology (KO) > Brite Hierarchies > Protein families: genetic information processing > Messenger RNA biogenesis
* Messenger RNA biogenesis > Eukaryotic type > mRNA degradation factors > 3'-5' decay > Other 3'-5' decay factors

Genes in model organisms
* Homo sapiens (human): SAMD4A, SAMD4B
* Mus musculus (house mouse): Samd4b, Samd4
* Drosophila melanogaster (fruit fly): smg
* Rattus norvegicus (rat): Samd4a, Samd4b
* Danio rerio (zebrafish): samd4a, samd4b

References
* Dahanukar A et al. Smaug, a novel RNA-binding protein that operates a translational switch in Drosophila. Mol Cell 4:209-18 (1999) doi:10.1016/s1097-2765(00)80368-8
